Data on one enzyme class from the literature (BRENDA) (part 8 of 8)
Reaction: ATP + 1,2-diacyl-sn-glycerol = ADP + 1,2-diacyl-sn-glycerol 3-phosphate

Poli, A.; Fiume, R.; Baldanzi, G.; Capello, D.; Ratti, S.; Gesi, M.; Manzoli, L.; Graziani, A.; Suh, P.G.; Cocco, L.; Follo, M.Y. Nuclear localization of diacylglycerol kinase alpha in K562 cells is involved in cell cycle progression (2017), J. Cell. Physiol., 232, 2550-2557 .
Organisms: Homo sapiens
Inhibitors (-): R59022; R59949
Function: physiological function (nuclear isoform DGKalpha modulates cell cycle progression, and its activity or expression can lead to changes in the phosphorylated status of the retinoblastoma protein, thus, impairing G1/S transition and, subsequently, inducing cell cycle arrest, which is often uncoupled with apoptosis or autophagy induction. Nuclear enzyme activity drives K-562 cells through the G1/S transition during cell cycle progression)
Localisation: nucleus
Source tissue: erythroleukemia cell; K-562 cell
Subunits: x * 80000, SDS-PAGE

Vaz Dias, F.; Serrazina, S.; Vitorino, M.; Marchese, D.; Heilmann, I.; Godinho, M.; Rodrigues, M.; Malho, R. A role for diacylglycerol kinase 4 in signalling crosstalk during Arabidopsis pollen tube growth (2019), New Phytol., 222, 1434-1446 .
Organisms: Arabidopsis thaliana
Substrates and products: ATP + 1,2-dioleoyl-sn-glycerol -> ADP + 1,2-dioleoyl-sn-glycerol 3-phosphate; isoform DGK4 has also guanylyl cyclase activity
Metals and ions: Mg2+ (5 mM used in assay conditions)
Function: malfunction (disruption of isoform DGK4 does not impair male gametophytic development but reduces in vivo performance and alters pollen tube Youngs modulus and adhesion properties); physiological function (enzyme-deficient pollen tubes exhibit altered membrane recycling and phospholipid levels)
Localisation: cytosol
Source tissue: pollen; pollen tube
Cloning: expressed in Escherichia coli BL21(DE3) cells
Purification: Ni-NTA column chromatography and Sephadex G-25M gel filtration

Yuan, S.; Kim, S.C.; Deng, X.; Hong, Y.; Wang, X. Diacylglycerol kinase and associated lipid mediators modulate rice root architecture (2019), New Phytol., 223, 261-276 .
Organisms: Oryza sativa Japonica Group
Natural substrates and products: ATP + 1,2-diacyl-sn-glycerol -> ADP + 1,2-diacyl-sn-glycerol 3-phosphate
Substrates and products: ATP + 1-stearoyl-2-arachidonoyl-sn-glycerol -> ADP + 1-stearoyl-2-arachidonoyl-sn-glycerol 3-phosphate
Inhibitors (-): R59022 (i.e. 6-[2-[4-[(4-fluorophenyl) phenylmethylene]-1-piperidinyl]ethyl]-7-methyl-5H-thiazolo(3,2-) pyrimidine-5-one)
Function: physiological function (isoform DGK1 in Oryza sativa plays important roles in root growth and development. The enzyme suppresses lateral root number but promotes seminal root and crown root thickness and inhibits lateral root primordia formation and increases seminal root cell width)
Source tissue: root (isoform DGK1 is highly expressed in roots); seedling

Takahashi, D.; Sakane, F. Expression and purification of human diacylglycerol kinase alpha from baculovirus-infected insect cells for structural studies (2018), PeerJ, 6, e5449 .
Organisms: Homo sapiens
Natural substrates and products: ATP + 1,2-diacyl-sn-glycerol -> ADP + 1,2-diacyl-sn-glycerol 3-phosphate
Substrates and products: ATP + 1,2-dioleolyl-sn-glycerol -> ADP + 1,2-dioleolyl-sn-glycerol 3-phosphate
Metals and ions: Ca2+ (0.001 mM used in assay conditions. The enzyme is positively regulated by Ca2+); Mg2+ (10 mM used in assay conditions)
Inhibitors (-): 5-[(2E)-3-(2-furyl)prop-2-enylidene]-3-[(phenylsulfonyl)amino]2-thioxo-1,3-thiazolidin-4-one (i.e. CU-3, ATP competitive inhibitor)
IC50: 0.00034 mM for 5-[(2E)-3-(2-furyl)prop-2-enylidene]-3-[(phenylsulfonyl)amino]2-thioxo-1,3-thiazolidin-4-one (isoform DGKalpha, at pH 7.4 and 30°C)
KM: 0.24 mM for ATP (isoform DGKalpha, at pH 7.4 and 30°C)
Subunits: x * 85000, His6-tagged enzyme, SDS-PAGE
Storage: 4°C, purified enzyme in 20 mM Tris-HCl, pH 7.4 with 200 mM NaCl, 3 mM CaCl2, 3 mM MgCl2, 0.5 mM dithiothreitol, and 5% (v/v) glycerol, at least 3 months, no loss of activity
Cloning: expressed in Escherichia coli strain Rosetta2 (DE3) and baculovirus-infected Sf9 insect cells
Purification: Ni-NTA agarose column chromatography, Superdex 200 gel filtration or Superdex 75 gel filtration

Angkawijaya, A.; Nguyen, V.; Gunawan, F.; Nakamura, Y. A pair of Arabidopsis diacylglycerol kinases essential for gametogenesis and endoplasmic reticulum phospholipid metabolism in leaves and flowers (2020), Plant Cell, 32, 2602-2620 .
Organisms: Arabidopsis thaliana
Natural substrates and products: ATP + 1,2-diacyl-sn-glycerol -> ADP + 1,2-diacyl-sn-glycerol 3-phosphate
Substrates and products: ATP + 1-NBD-decanoyl-2-decanoyl-sn-glycerol -> ADP + 1-NBD-decanoyl-2-decanoyl-sn-glycerol 3-phosphate
Function: malfunction (isoform dgk2-deficient plants are gametophyte lethal, although parental single homozygous plants are viable. The dgk2/dgk4 double heterozygote shows defective pollen tube growth and seed development because of nonviable mutant gametes); malfunction (isoform dgk4-deficient plants are gametophyte lethal, although parental single homozygous plants are viable. The dgk2/dgk4 double heterozygote shows defective pollen tube growth and seed development because of nonviable mutant gametes); physiological function (isoform DGK4 is crucial for gametogenesis and biosynthesis of phosphatidylglycerol and phosphatidylinositol in the endoplasmic reticulum); physiological function (isoforms DGK2 is crucial for gametogenesis and biosynthesis of phosphatidylglycerol and phosphatidylinositol in the endoplasmic reticulum)
Localisation: endoplasmic reticulum
Source tissue: anther (high expression); flower; leaf; pollen (high expression); stamen (high expression)
Cloning: expressed in Escherichia coli C41(DE3) cells

Tan, Y.; Wang, L. MpDGK2, a novel diacylglycerol kinase from Malus prunifolia, confers drought stress tolerance in transgenic Arabidopsis (2020), Plant Mol. Biol. Rep., 38, 452-460 .
Organisms: Malus prunifolia
Natural substrates and products: ATP + 1,2-diacyl-sn-glycerol -> ADP + 1,2-diacyl-sn-glycerol 3-phosphate
Substrates and products: ATP + 1-stearoyl-2-arachidonoyl-sn-glycerol -> ADP + 1-stearoyl-2-arachidonoyl-sn-glycerol 3-phosphate
Function: physiological function (isoform DGK2 expression is helpful to improve the drought resistance of transgenic Arabidopsis thaliana. Isoform DGK2 has effect on stomatal closure under water withholding condition. In addition, under stress conditions, isoform DGK2 significantly regulates the accumulation of hydrogen peroxide)
Expression: up-regulated (isoform DGK2 expression is upregulated by water deficit, oxidation, or exogenous abscisic acid)
Source tissue: flower (lowest expression); leaf; root; stem (highest expression)
Subunits: x * 54630, calculated from amino acid sequence
Cloning: expressed in Arabidopsis thaliana ecotype Col-0

Murakami, E.; Shionoya, T.; Komenoi, S.; Suzuki, Y.; Sakane, F. Cloning and characterization of novel testis-specific diacylglycerol kinase eta splice variants 3 and 4 (2016), PLoS ONE, 11, e0162997 .
Organisms: Homo sapiens
Natural substrates and products: ATP + 1,2-diacyl-sn-glycerol -> ADP + 1,2-diacyl-sn-glycerol 3-phosphate
Substrates and products: ATP + 1,2-dioleoyl-sn-glycerol -> ADP + 1,2-dioleoyl-sn-glycerol 3-phosphate; enzymatically active splice variant DGKeta3 lacks exon 26 encoding 31 amino acid residues. Splice variant DGKeta4 lacks the C-terminal half of variant DGKeta3 and has no enzymatic activity
Function: physiological function (isoform DGKeta3 plays specialized roles in spermatogenesis)
Localisation: cytoplasm (when osmotically shocked with 0.5 M sorbitol, isoform DGKeta4 is distributed in punctate vesicles in the cytoplasm); plasma membrane (when osmotically shocked with 0.5 M sorbitol, isoform DGKeta3 is partly translocated to the plasma membrane and co-localizes with the actin cytoskeleton)
Source tissue: NEC-8 cell; spermatid (expressed in round spermatids); spermatocyte (expressed in the secondary spermatocytes); testis (isoform DGKeta is testis-specific)
Subunits: x * 124000, isoform DGKeta3, calculated from amino acid sequence; x * 126000, isoform DGKeta3, SDS-PAGE
Cloning: expressed in COS-7 cells

Takahashi, D.; Suzuki, K.; Sakamoto, T.; Iwamoto, T.; Murata, T.; Sakane, F. Crystal structure and calcium-induced conformational changes of diacylglycerol kinase alpha EF-hand domains (2019), Protein Sci., 28, 694-706 .
Organisms: Homo sapiens
Natural substrates and products: ATP + 1,2-diacyl-sn-glycerol -> ADP + 1,2-diacyl-sn-glycerol 3-phosphate
Metals and ions: Ca2+ (the enzyme is positively regulated by Ca2+ binding to its N-terminal EF-hand domains. Cooperative binding of two Ca2+ ions dissociates the dimer into a well-folded monomer, which resists to proteolysis)
Variants: E134Q (the mutant shows impaired Ca2+ binding); E179Q (the mutant is not able to bind Ca2+)
Subunits: monomer (1 * 10000, isoform DGKalpha-EF domain, SDS-PAGE); monomer (1 * 10600, isoform DGKalpha-EF domain, calculated from amino acid sequence)
Crystal structure: Ca2+-bound EF-hand domain of isoform DGKalpha, sitting drop vapor diffusion method, using 0.1 M HEPES, pH 7.0, 1.0 M succinic acid, and 1% (w/v) PEG monomethyl ether 2000
Cloning: expressed in Escherichia coli Rosetta2 (DE3) cells
Purification: Ni-NTA agarose column chromatography, Superdex 75 gel filtration and Superdex 200 gel filtration

Hayashi, D.; Wang, L.; Ueda, S.; Yamanoue, M.; Ashida, H.; Shirai, Y. The mechanisms of ameliorating effect of a green tea polyphenol on diabetic nephropathy based on diacylglycerol kinase alpha (2020), Sci. Rep., 10, 11790 .
Organisms: Mus musculus
Natural substrates and products: ATP + 1,2-diacyl-sn-glycerol -> ADP + 1,2-diacyl-sn-glycerol 3-phosphate
Activators (+): epigallocatechin gallate
Function: physiological function (isoform DGKalpha plays a crucial role in the amelioration of diabetic nephropathy and contributes to the effect of epigallocatechin gallate on diabetic nephropathy)
Application: medicine (isoform DGKalpha can be used as strategy for treating diabetic nephropathy)

Hayashi, D.; Yagi, K.; Song, C.; Ueda, S.; Yamanoue, M.; Topham, M.; Suzaki, T.; Saito, N.; Emoto, N.; Shirai, Y. Diacylglycerol kinase alpha is involved in the vitamin E-induced amelioration of diabetic nephropathy in mice (2017), Sci. Rep., 7, 2597 .
Organisms: Mus musculus
Natural substrates and products: ATP + 1,2-diacyl-sn-glycerol -> ADP + 1,2-diacyl-sn-glycerol 3-phosphate
Function: physiological function (isoform DGKalpha is involved in the vitamin E-induced amelioration of diabetic nephropathy in vivo)

Enzyme: EC 2.7.1.107: diacylglycerol kinase (ATP).
Poli 2017, Protein: DGKA (P23743)
Poli 2017, Names used: DGKalpha (isoform)
Vaz Dias 2019, Protein: DGK4 (Q1PDI2) (ecotype Col-0)
Vaz Dias 2019, Names used: DGK4 (isoform); diacylglycerol kinase 4 (isoform)
Yuan 2019, Protein: DGK1 (Q7XQT2)
Yuan 2019, Names used: DGK1 (isoform)
Takahashi 2018, Protein: DGKA (P23743)
Takahashi 2018, Names used: DGKalpha (isoform); diacylglycerol kinase alpha (isoform)
Angkawijaya 2020, Protein: DGK4 (Q1PDI2), DGK2 (Q9FFN7) (DGK4 (Q1PDI2): ecotype Col-0; DGK2 (Q9FFN7): ecotype Col-0)
Angkawijaya 2020, Names used: DGK2 (isoform); DGK4 (isoform)
Tan 2020, Names used: DGK2 (isoform)
Murakami 2016, Protein: DGKH (Q86XP1)
Murakami 2016, Names used: DGKeta3 (splice variant); DGKeta4 (splice variant); diacylglycerol kinase eta (isoform)
Takahashi 2019, Protein: DGKA (P23743)
Takahashi 2019, Names used: DGKalpha (isoform); diacylglycerol kinase alpha (isoform)
Hayashi 2020, Protein: Dgka (O88673)
Hayashi 2020, Names used: DGKalpha (isoform); diacylglycerol kinase alpha (isoform)
Hayashi 2017, Protein: Dgka (O88673)
Hayashi 2017, Names used: DGKalpha (isoform)